EIF2AK3 (eukaryotic translation initiation factor 2 alpha kinase 3)
Homo sapiens, iPTMnet

Substrates (phosphorylation sites) (2):
- EIF2AK3 (eukaryotic translation initiation factor 2 alpha kinase 3): Y619 (SIGNOR); PMID 17998206
- EIF2S1 (eukaryotic translation initiation factor 2 subunit alpha): S52 (HPRD); S52 (neXtProt); S52 (SIGNOR); PMID 10542257, 1677563, 8099443, 9819435, 11907036, 17998206, 25660019, 30070006
